Organism: Mus musculus
Source: miRTarBase
Content: experimentally tested microRNA to target interactions; genes are those of the organism named

Weak evidence from HITS-CLIP聽, PMID 24038734 (1):
Zswim1

microRNA: hsa-miR-6766-5p
